Fibrinopeptide-B (cpd27071) in ModelSEED biochemistry

Synonyms: a fibrinopeptide B

MetaCyc Fibrinopeptide-B

Formed in:
- Fibrinogen <=> Fibrin + Fibrinopeptide-A + Fibrinopeptide-B (rxn18098, EC 3.4.21.5)
- H2O + Fibrinogen <=> Fibrinopeptide-A + Fibrinopeptide-B (rxn18100, EC 3.4.21.55)
- 2 H2O + Fibrinogen <=> Fibrin + Fibrinopeptide-A + Fibrinopeptide-B (rxn42665, EC 3.4.21.5)